Gene cluster studied by experiment.
Organism: Vibrio vulnificus
Genome: DQ360502.1, 833-22043
Loci: AAL09161.2-ABD38633.1
Evidence: primer extension analysis, gene deletion mutant and growth assay
PMID: 24102883+16484211

Genes in order:

wza, 834-2066 (+): transporter, TC 1.B.18.3.8
hp1, 2148-2507 (+)
wzb, 2777-3217 (+)
wzc, 3380-5563 (+): transporter, TC 8.A.3.3.2
wecC, 5693-6973 (+)
wbpP, 7065-8096 (+)
wzx, 8083-9366 (+)
hp3, 9430-10674 (+)
hp4, 10676-11863 (+)
rfaG, 11860-12963 (+): CAZyme, GT4
wbjB, 12965-14002 (+): transporter, TC 9.B.18.2.1
rmlD, 14004-14876 (+)
wbjD, 14873-16003 (+)
wbuB, 16063-17211 (+): CAZyme, GT4
wbfT, 17211-18173 (+)
wbfU, 18170-18724 (+): transporter, TC 9.B.18.1.3
wbfY, 18749-20701 (+): transporter, TC 9.B.18.2.1
wbfV, 20877-22043 (+)

Together, these records describe capsule polysaccharide degradation locus of Vibrio vulnificus (PUL0247).